Glycan: (Gal)2 (GalNAc)1
KEGG glycan G08590

Properties:
- Mass: 545.5
- Composition: (Gal)2 (GalNAc)1

Cross-references:
- CCSD
- GlyTouCan: G64285PF
- JCGGDB: JCGG-STR014108
